Organism: Sus scrofa
Source: CORUM 5.0

Subunits:
- GJA1
- HSP90AA1
- TOMM20

Complex: GJA1-HSP90-TOMM20 complex